Organism: Homo sapiens

Regulation collected from pathway and interaction resources:
- Binding partners, no direction known: SCAND1 [HINT, HuRI, IntAct; PMID 33961781, 32296183]; ZNF24 [HINT, HuRI, IntAct; PMID 33961781, 32296183]; ZNF446 [HINT, HuRI; PMID 33961781]; ZSCAN21 [HINT, HuRI, IntAct; PMID 33961781, 32296183]

Intercellular roles and location: intracellular

Target: ZSCAN23
Identifier: Q3MJ62
Protein name: Zinc finger and SCAN domain-containing protein 23